Eggshell membrane powder ameliorates intestinal inflammation by facilitating the restitution of epithelial injury and alleviating microbial dysbiosis
Eggshell membrane powder ameliorates intestinal inflammation by facilitating the restitution of epithelial injury and alleviating microbial dysbiosis. Huijuan Jia, et al. Sci Rep. 2017;7:43993. PMC5341015, F6

(a) TCA cycle, (b) urea cycle, (c) glycolysis pathway. The numbers in () are fold changes of the gene(g) expression, protein(p) and metabolite(m) levels, respectively, where red indicates an increase and green indicates a decrease in the two comparisons (DSS vs. CON and D-ESM8 vs. DSS). (d) Correlation diagram of each pathway. The colorful arrows represent promoted or increased (red) and suppressed or decreased (green) in the two comparisons.

Candidate Homo sapiens genes, from OCR of the figure and alias matching: MDH2, OTC, ASS1, CPS1, ACO2, SDHB, ASL, ARG1, IDH3A, ALDOB, GAPDH, ENO1, PKLR
